Reaction: water (CHEBI:15377) + dUTP(4-) (CHEBI:61555) => diphosphate(3-) (CHEBI:33019) + hydron (CHEBI:15378) + dUMP(2-) (CHEBI:246422)

Catalytic residues:
- Ala28 (Ala29 in PDB 1dup chain A, CATH 2.70.40.10), main-N: activator
- Gly72 (Gly73 in PDB 1dup chain A, CATH 2.70.40.10), main-N: electrostatic stabiliser
- Arg70 (Arg71 in PDB 1dup chain A, CATH 2.70.40.10): electrostatic stabiliser
- Ile79 (Ile80 in PDB 1dup chain A, CATH 2.70.40.10), main-C: modifies pKa
- Asp89 (Asp90 in PDB 1dup chain A, CATH 2.70.40.10): proton acceptor, proton donor

Mechanism proposal 1 (rating 3 of 3): Asp90 activates the catalytic water, which attacks the gamma phosphate, elimintating the diphoshate and forming dUMP.
Step 1. Asp90 abstracts a proton from water, which initiates a nucleophilic attack on the gamma phosphate, eliminating pyrophosphate.
Step 2. In an inferred return step, a water molecule abstracts a proton from Asp90, regenerating the active site.
Chemical components: inferred reaction step, overall product formed, bimolecular nucleophilic substitution, hydrolysis, native state of enzyme regenerated, dephosphorylation, overall reactant used, proton transfer
References: (PMID:1311056); (PMID:15208312); (PMID:23982515)

The enzyme is dUTP diphosphatase (EC 3.6.1.23), M-CSA entry 844. Reference protein: dut (P06968) of Escherichia coli (strain K12).
dUTP diphosphatase(dUTPase) hydrolyses dUTP to dUMP and pyrophosphate, simultaneously reducing dUTP levels and providing the dUMP for dTTP biosynthesis. This reaction is critical for the fidelity of DNA replication and repair as dUTPase decreases the intracellular concentration of dUPT so that uracil cannot be incorporated into DNA.
